C1y-C1y:*-*:C1y+C1y+N1b-C1y+C1y+N1b
KEGG reaction class RC00290 (atom-type changes at the reaction centre, the different atoms and the matched atoms)

Substrate-product pairs
- UDP-2-acetamido-2,6-dideoxy-beta-L-mannose / UDP-2-acetamido-2,6-dideoxy-beta-L-glucose
- N-Acetyl-D-glucosamine 6-phosphate / N-Acetyl-D-mannosamine 6-phosphate
- UDP-2-acetamido-4-(D-alanylamino)-2,4,6-trideoxy-alpha-D-glucopyranose / UDP-2-acetamido-4-(D-alanylamino)-2,4,6-trideoxy-alpha-D-mannopyranose
- UDP-2,4-diacetamido-2,4,6-trideoxy-beta-L-idose / UDP-2,4-diacetamido-2,4,6-trideoxy-beta-L-gulose
- N-Acyl-D-mannosamine 6-phosphate / N-Acyl-D-glucosamine 6-phosphate
- UDP-N-acetyl-alpha-D-glucosamine / UDP-N-acetyl-D-mannosamine
- UDP-2,3-diacetamido-2,3-dideoxy-alpha-D-glucuronate / UDP-2,3-diacetamido-2,3-dideoxy-alpha-D-mannuronate
- UDP-2-acetamido-2,6-dideoxy-beta-L-talose / UDP-N-acetyl-beta-L-fucosamine
- N-Acyl-D-mannosamine / N-Acyl-D-glucosamine
- N-Acetyl-D-glucosamine / N-Acetyl-D-mannosamine

Reactions
- UDP-2-acetamido-2,6-dideoxy-beta-L-mannose <=> UDP-2-acetamido-2,6-dideoxy-beta-L-glucose (R12551)
- N-Acetyl-D-glucosamine 6-phosphate <=> N-Acetyl-D-mannosamine 6-phosphate (R02087)
- UDP-2-acetamido-4-(D-alanylamino)-2,4,6-trideoxy-alpha-D-glucopyranose <=> UDP-2-acetamido-4-(D-alanylamino)-2,4,6-trideoxy-alpha-D-mannopyranose (R12558)
- UDP-2,4-diacetamido-2,4,6-trideoxy-beta-L-idose <=> UDP-2,4-diacetamido-2,4,6-trideoxy-beta-L-gulose (R12563)
- N-Acyl-D-mannosamine 6-phosphate <=> N-Acyl-D-glucosamine 6-phosphate (R02770)
- UDP-N-acetyl-alpha-D-glucosamine <=> UDP-N-acetyl-D-mannosamine (R00420)
- UDP-2,3-diacetamido-2,3-dideoxy-alpha-D-glucuronate <=> UDP-2,3-diacetamido-2,3-dideoxy-alpha-D-mannuronate (R09600)
- UDP-2-acetamido-2,6-dideoxy-beta-L-talose <=> UDP-N-acetyl-beta-L-fucosamine (R10676)
- N-Acyl-D-glucosamine <=> N-Acyl-D-mannosamine (R02652)
- N-Acetyl-D-glucosamine <=> N-Acetyl-D-mannosamine (R01207)

Pathways
- Amino sugar and nucleotide sugar metabolism (rn00520)
- Biosynthesis of various nucleotide sugars (rn00541)
- Metabolic pathways (rn01100)
- Biosynthesis of nucleotide sugars (rn01250)

Orthologs
- N-acylglucosamine 2-epimerase [EC:5.1.3.8] (K01787)
- N-acylglucosamine-6-phosphate 2-epimerase [EC:5.1.3.9] (K01788)
- UDP-N-acetylglucosamine 2-epimerase (non-hydrolysing) [EC:5.1.3.14] (K01791)
- UDP-GlcNAc3NAcA epimerase [EC:5.1.3.23] (K13019)
- N-acetylmannosamine-6-phosphate 2-epimerase / N-acetylmannosamine kinase [EC:5.1.3.9 2.7.1.60] (K13967)
- UDP-N-acetyl-L-fucosamine synthase [EC:5.1.3.28] (K24258)
- UDP-2,4-diacetamido-2,4,6-trideoxy-beta-L-idose 2-epimerase [EC:5.1.3.-] (K24282)
- UDP-2-acetamido-4-(D-alanylamino)-2,4,6-trideoxy-alpha-D-glucose 2-epimerase (K24304)
